BM 910228
Rattus norvegicus, Comparative Toxicogenomics Database, MeSH C103832

Interactions in context:
- BM 910228 inhibits the reaction [Hydrogen Peroxide results in decreased expression of ATP2A2 mRNA] (PMID 15670758)
- BM 910228 inhibits the reaction [Hydrogen Peroxide results in decreased expression of ATP2A2 protein] (PMID 15670758)

Effects on cell and tissue processes:
- BM 910228 inhibits the reaction [adenosine diphosphate-ferric chelate results in increased membrane lipid catabolic process], in Mitochondria, Liver (PMID 11082437)
